# Microglia
Organism: Homo sapiens
Source: UniProt tissue, tissue

Members (8):
1. ABCA5, ACOD1, ERVW-1, KCNK13, NLRP1, NRROS, PALD1, TREM2